Pathway: UDP-N-acetyl-alpha-D-glucosamine biosynthesis
Organism: Buchnera aphidicola subsp. Acyrthosiphon pisum (strain Tuc7)

Class: Nucleotide-sugar biosynthesis

Sub-pathway: N-acetyl-alpha-D-glucosamine 1-phosphate from alpha-D-glucosamine 6-phosphate (route II)
Step 2 of 2: Bifunctional protein GlmU, gene glmU (BUAPTUC7_027), UniProt B8D6U4, EC 2.7.7.23, 2.3.1.157
  alpha-D-glucosamine 1-phosphate + acetyl-CoA = N-acetyl-alpha-D-glucosamine 1-phosphate + CoA + H(+) [RHEA:13725]
  N-acetyl-alpha-D-glucosamine 1-phosphate + UTP + H(+) = UDP-N-acetyl-alpha-D-glucosamine + diphosphate [RHEA:13509]
  Cofactors: Mg(2+)
  Location: Cytoplasm
  Function: Catalyzes the last two sequential reactions in the de novo biosynthetic pathway for UDP-N-acetylglucosamine (UDP-GlcNAc). The C-terminal domain catalyzes the transfer of acetyl group from acetyl coenzyme A to glucosamine-1-phosphate (GlcN-1-P) to produce N-acetylglucosamine-1-phosphate (GlcNAc-1-P), which is converted into UDP-GlcNAc by the transfer of uridine 5-monophosphate (from uridine 5-triphosphate), a reaction catalyzed by the N-terminal domain.
  Evidence for the pathway: by sequence model

Sub-pathway: UDP-N-acetyl-alpha-D-glucosamine from N-acetyl-alpha-D-glucosamine 1-phosphate
Step 1 of 1: Bifunctional protein GlmU, gene glmU (BUAPTUC7_027), UniProt B8D6U4, EC 2.7.7.23, 2.3.1.157
  alpha-D-glucosamine 1-phosphate + acetyl-CoA = N-acetyl-alpha-D-glucosamine 1-phosphate + CoA + H(+) [RHEA:13725]
  N-acetyl-alpha-D-glucosamine 1-phosphate + UTP + H(+) = UDP-N-acetyl-alpha-D-glucosamine + diphosphate [RHEA:13509]
  Cofactors: Mg(2+)
  Location: Cytoplasm
  Function: Catalyzes the last two sequential reactions in the de novo biosynthetic pathway for UDP-N-acetylglucosamine (UDP-GlcNAc). The C-terminal domain catalyzes the transfer of acetyl group from acetyl coenzyme A to glucosamine-1-phosphate (GlcN-1-P) to produce N-acetylglucosamine-1-phosphate (GlcNAc-1-P), which is converted into UDP-GlcNAc by the transfer of uridine 5-monophosphate (from uridine 5-triphosphate), a reaction catalyzed by the N-terminal domain.
  Evidence for the pathway: by sequence model
